iSBO_1134: Unassigned
Organism: Shigella boydii Sb227
22 reactions and 27 genes.

1. Aconitate isomerase (spontaneous), EC 5.3.3.7
   Trans-Aconitate ⇌ Cis-Aconitate  (cytosol)
   Genes: none (spontaneous)

2. Apolipoprotein N-acyltransferase (phosphatidylethanolamine, periplasm)
   Applipoprotein + Phosphatidylethanolamine (dihexadecanoyl, n-C16:0) → 2-Acyl-sn-glycero-3-phosphoethanolamine (n-C16:0) + Lipoprotein  (periplasm)
   Genes: lnt and lpp

3. Apolipoprotein N-acyltransferase (phosphatidylglycerol, periplasm)
   Applipoprotein + Phosphatidylglycerol (dihexadecanoyl, n-C16:0) → 2-Acyl-sn-glycero-3-phosphoglycerol (n-C16:0) + Lipoprotein  (periplasm)
   Genes: lnt and lpp

4. Catalase, EC 1.11.1.21, 1.11.1.6
   2 Hydrogen peroxide → 2 H2O + O2  (cytosol)
   Genes: katG Closed in the default model.

5. Carbamate kinase, EC 2.7.2.2
   ATP + CO2 + Ammonium ⇌ ADP + Carbamoyl phosphate + 2 H+  (cytosol)
   Genes: ybcF or yqeA

6. Cyanide sulfurtransferase, EC 2.8.1.1
   Hydrogen cyanide + Thiosulfate → H+ + Sulfite + Thiocyanate  (cytosol)
   Genes: glpE

7. DsbA protein reoxidation reaction (anaerobic)
   Periplasmic protein disulfide isomerase I (reduced) [periplasm] + Menaquinone 8 [cytosol] → Periplasmic protein disulfide isomerase I (oxidized) [periplasm] + Menaquinol 8 [cytosol]
   Genes: dsbA and dsbB

8. DsbC:glutathione thiotransferase
   Protein disulfide isomerase II (oxidized) + 2 Reduced glutathione → Protein disulfide isomerase II (reduced) + Oxidized glutathione  (periplasm)
   Genes: dsbC

9. DsbD reductase
   Fused thiol:disulfide interchange protein (oxidized) + Reduced thioredoxin → Fused thiol:disulfide interchange protein (reduced) + Oxidized thioredoxin  (cytosol)
   Genes: (dsbD and trxC) or (dsbD and trxA)

10. DsbA protein reoxidation reaction (aerobic)
   Periplasmic protein disulfide isomerase I (reduced) [periplasm] + Ubiquinone-8 [cytosol] → Periplasmic protein disulfide isomerase I (oxidized) [periplasm] + Ubiquinol-8 [cytosol]
   Genes: dsbA and dsbB

11. Flavodoxin reductase (NADPH)
   2 Flavodoxin semi oxidized + NADPH → 2 Flavodoxin reduced + H+ + NADP+  (cytosol)
   Genes: (fldA and fpr) or (fldB and fpr)

12. Glutaredoxin reductase, EC 1.8.4.2
   Glutaredoxin (oxidized) + 2 Reduced glutathione → Glutaredoxin (reduced) + Oxidized glutathione  (cytosol)
   Genes: grxB or grxC or ydhD or grxA

13. Glutathione peridoxase, EC 1.11.1.9
   2 Reduced glutathione + Hydrogen peroxide → Oxidized glutathione + 2 H2O  (cytosol)
   Genes: btuE

14. HCO3 equilibration reaction, EC 4.2.1.1
   CO2 + H2O ⇌ H+ + Bicarbonate  (cytosol)
   Genes: yadF

15. Oxamate transcarbamoylase, EC 2.1.3.5
   Oxalureate + Phosphate → Carbamoyl phosphate + Oxamate  (cytosol)

16. Phosphonate hydrogenase (periplasm)
   H2O + Phosphonate → Hydrogen + Phosphate  (periplasm)
   Genes: phoA

17. Selenophosphate synthase, EC 2.7.9.3
   ATP + H2O + Selenide → AMP + Phosphate + Selenophosphate  (cytosol)
   Genes: selD

18. Hydrogen peroxide reductase (thioredoxin), EC 1.11.1.15, 1.11.1.16
   Hydrogen peroxide + Reduced thioredoxin → 2 H2O + Oxidized thioredoxin  (cytosol)
   Genes: (bcp and trxA) or (bcp and trxC) or btuE

19. Superoxide dismutase, EC 1.15.1.1
   2 H+ + 2 Superoxide anion → Hydrogen peroxide + O2  (cytosol)
   Genes: sodA or sodB Closed in the default model.

20. Superoxide dismutase, EC 1.15.1.1
   2 H+ + 2 Superoxide anion → Hydrogen peroxide + O2  (periplasm)
   Genes: sodC Closed in the default model.

21. Uricase, EC 1.7.3.3
   2 H2O + O2 + Urate → Allantoin + CO2 + Hydrogen peroxide  (cytosol)

22. Flavodoxin reductase (NADPH), EC 1.19.1.1
   Flavodoxin (oxidized) - obsolete + H+ + NADPH → Flavodoxin (reduced) - obsolete + NADP+  (cytosol)
   Genes: (fldA and fpr) or (fldB and fpr)

Genes: lnt, lpp, katG, ybcF, yqeA, glpE, dsbA, dsbB, dsbC, dsbD, trxC, trxA, fldA, fpr, fldB, grxB, grxC, ydhD, grxA, btuE, yadF, phoA, selD, bcp, sodA, sodB, sodC